Relations of Homo sapiens ITGA4 in Comparative Toxicogenomics Database, through Pathway Commons
This database curates links between chemicals and genes. Its gene-to-gene pairs are inferred by rule, often only because both genes are linked to the same chemical, so the cited papers may not show a direct effect.

ITGA4 has its expression controlled by NOG [PMID 27188386]; TGFB1 [PMID 30165855]; TNF.
ITGA4 has its state changed by TNF.
ITGA4 is affected by (-)-demecolcine [PMID 23649840]; (-)-epigallocatechin 3-gallate [PMID 22079256]; (20S)-ginsenoside Rh1 [PMID 21875580]; 17beta-estradiol [PMID 30165855]; 9-cis-retinoic acid [PMID 15982314]; Arsenic Trioxide [PMID 26238599]; CGP 52608 [PMID 28238834]; Copper [PMID 30911355]; N(alpha)-methyl-L-tryptophan [PMID 31054353]; N-methyl-4-phenylpyridinium [PMID 24810058]; Resveratrol [PMID 23557933]; S-(1,2-dichlorovinyl)-L-cysteine [PMID 35811015]; Vincristine [PMID 23649840]; aldehyde [PMID 25014914]; all-trans-4-oxoretinoic acid [PMID 15982314]; all-trans-retinoic acid [PMID 15498508, 15982314, 21934132]; aristolochic acid A [PMID 33212167]; arsenite(3-) [PMID 23974009]; asbestos [PMID 17297452]; benzo[a]pyrene [PMID 26314263, 27901495]; bisphenol A [PMID 22576693, 25181051, 30816183, 31601247, 32528016, 33243503]; butanal [PMID 26079696]; cadmium atom [PMID 35301059]; cadmium dichloride [PMID 26238599]; caffeine [PMID 35688186].
ITGA4 is affected by cannabinoid [PMID 31250491]; chelator [PMID 30911355]; chromium(6+) [PMID 30690063]; cimetidine [PMID 11556524]; cobalt dichloride [PMID 26314263]; dexamethasone [PMID 12782123]; diallyl trisulfide [PMID 28741790]; diuron [PMID 35967413]; dorsomorphin [PMID 27188386]; doxorubicin [PMID 29803840, 37062353]; ethyl methanesulfonate [PMID 23649840]; etodolac [PMID 16046235]; fenhexamid [PMID 25461557]; folic acid [PMID 17320366]; formaldehyde [PMID 23649840]; fulvestrant [PMID 31601247]; isotretinoin [PMID 15982314]; lipopolysaccharide [PMID 18192897, 35811015]; mercury dibromide [PMID 26272509, 27188386]; methyl methanesulfonate [PMID 23649840]; methylmercury chloride [PMID 28001369]; methylmercury(1+) [PMID 26314263]; methylparaben [PMID 31745603]; nickel atom [PMID 25583101]; ochratoxin A [PMID 26314263].
ITGA4 is affected by oxybenzone [PMID 36581016]; p-chloromercuribenzoic acid [PMID 26272509, 27188386]; paracetamol [PMID 17585979, 26690555]; pentanal [PMID 26079696]; phenylmercury acetate [PMID 26272509, 27188386]; potassium chromate [PMID 22079256, 22714537]; progesterone [PMID 21795739]; propanal [PMID 26079696]; sodium arsenite [PMID 12760830, 22714537, 34032870, 36209798]; sunitinib [PMID 31533062]; tamibarotene [PMID 15498508]; tert-butyl hydroperoxide [PMID 15336504]; triadimefon [PMID 26238599]; tributylstannane [PMID 26314263]; trichostatin A [PMID 24935251, 26272509, 27188386]; triprolidine [PMID 11556524]; valproic acid [PMID 26272509, 27188386, 28001369]; vorinostat [PMID 27188386].
ITGA4 is in a complex with ITGB1 [PMID 3546305, 8757325, 10229664, 10623819, 11980922, 12070135 and 5 more]; RORA.